Source: MetaCrop pathway diagram (crop plants)
Compartment: plastid

Processes:
1. ATP + L-glutamate + L-cysteine => ADP + P + gamma-L-glutamyl-L-cysteine
   catalysed by: glutamate--cysteine ligase (EC 6.3.2.2)
2. ATP + L-glycine + gamma-L-glutamyl-L-cysteine => ADP + P + glutathione
   catalysed by: glutathione synthase (EC 6.3.2.3)

This is the pathway Glutathione biosynthesis
